Regulator: ASXL1
Type: protein
Organism: Homo sapiens
Identifier: Q8IXJ9
Protein name: Polycomb group protein ASXL1

Targets:
- ASXL1 down-regulates Proliferation (phenotype) (indirect). PMID 26470845
- ASXL1 up-regulates the activity of NCOA1 by binding. PMID 16606617
- ASXL1 up-regulates the activity of Polycomb repressive complex 2 (complex) by binding. PMID 22897849
- ASXL1 up-regulates the activity of RARA by binding. PMID 16606617
- ASXL1 up-regulates the activity of RXRA by binding. PMID 16606617
- ASXL1 down-regulates the activity of PPARG by binding. PMID 21047783
- ASXL1 increases the expression of CDKN2A by transcriptional regulation. PMID 29967380
- ASXL1 increases the expression of CDKN2B by transcriptional regulation. PMID 26470845
- ASXL1 increases the expression of RARA by transcriptional regulation (indirect). PMID 16606617
- ASXL1 represses the expression of HOXA9 by transcriptional regulation (indirect). PMID 22897849